IMP biosynthesis via de novo pathway in Synechococcus sp. (strain CC9902)

Class: Purine metabolism

Sub-pathway: 5-amino-1-(5-phospho-D-ribosyl)imidazole-4-carboxamide from 5-amino-1-(5-phospho-D-ribosyl)imidazole-4-carboxylate
Step 1 of 2: Phosphoribosylaminoimidazole-succinocarboxamide synthase, gene purC (Syncc9902_0553), UniProt Q3AZF6, EC 6.3.2.6
  5-amino-1-(5-phospho-D-ribosyl)imidazole-4-carboxylate + L-aspartate + ATP = (2S)-2-[5-amino-1-(5-phospho-beta-D-ribosyl)imidazole-4-carboxamido]succinate + ADP + phosphate + 2 H(+) [RHEA:22628]
  Evidence for the pathway: by sequence model

Sub-pathway: 5-formamido-1-(5-phospho-D-ribosyl)imidazole-4-carboxamide from 5-amino-1-(5-phospho-D-ribosyl)imidazole-4-carboxamide (10-formyl THF route)
Step 1 of 1: Bifunctional purine biosynthesis protein PurH, gene purH (Syncc9902_0272), UniProt Q3B083, EC 2.1.2.3, 3.5.4.10
  (6R)-10-formyltetrahydrofolate + 5-amino-1-(5-phospho-beta-D-ribosyl)imidazole-4-carboxamide = 5-formamido-1-(5-phospho-D-ribosyl)imidazole-4-carboxamide + (6S)-5,6,7,8-tetrahydrofolate [RHEA:22192]
  IMP + H2O = 5-formamido-1-(5-phospho-D-ribosyl)imidazole-4-carboxamide [RHEA:18445]
  Evidence for the pathway: by sequence model

Sub-pathway: IMP from 5-formamido-1-(5-phospho-D-ribosyl)imidazole-4-carboxamide
Step 1 of 1: Bifunctional purine biosynthesis protein PurH, gene purH (Syncc9902_0272), UniProt Q3B083, EC 2.1.2.3, 3.5.4.10
  (6R)-10-formyltetrahydrofolate + 5-amino-1-(5-phospho-beta-D-ribosyl)imidazole-4-carboxamide = 5-formamido-1-(5-phospho-D-ribosyl)imidazole-4-carboxamide + (6S)-5,6,7,8-tetrahydrofolate [RHEA:22192]
  IMP + H2O = 5-formamido-1-(5-phospho-D-ribosyl)imidazole-4-carboxamide [RHEA:18445]
  Evidence for the pathway: by sequence model

Sub-pathway: N(2)-formyl-N(1)-(5-phospho-D-ribosyl)glycinamide from N(1)-(5-phospho-D-ribosyl)glycinamide (formate route)
Step 1 of 1: Formate-dependent phosphoribosylglycinamide formyltransferase, gene purT (Syncc9902_2314), UniProt Q3AUF2, EC 6.3.1.21
  N(1)-(5-phospho-beta-D-ribosyl)glycinamide + formate + ATP => N(2)-formyl-N(1)-(5-phospho-beta-D-ribosyl)glycinamide + ADP + phosphate + H(+) [RHEA:24829]
  Evidence for the pathway: by sequence model

Sub-pathway: 5-amino-1-(5-phospho-D-ribosyl)imidazole from N(2)-formyl-N(1)-(5-phospho-D-ribosyl)glycinamide
Step 1 of 2: Phosphoribosylformylglycinamidine synthase subunit PurL, gene purL (Syncc9902_0003), UniProt Q3B100, EC 6.3.5.3
  N(2)-formyl-N(1)-(5-phospho-beta-D-ribosyl)glycinamide + L-glutamine + ATP + H2O = 2-formamido-N(1)-(5-O-phospho-beta-D-ribosyl)acetamidine + L-glutamate + ADP + phosphate + H(+) [RHEA:17129]
  Location: Cytoplasm
  Evidence for the pathway: by sequence model
Step 1 of 2: Phosphoribosylformylglycinamidine synthase subunit PurQ, gene purQ (Syncc9902_0800), UniProt Q3AYR1, EC 6.3.5.3, 3.5.1.2
  N(2)-formyl-N(1)-(5-phospho-beta-D-ribosyl)glycinamide + L-glutamine + ATP + H2O = 2-formamido-N(1)-(5-O-phospho-beta-D-ribosyl)acetamidine + L-glutamate + ADP + phosphate + H(+) [RHEA:17129]
  L-glutamine + H2O = L-glutamate + NH4(+) [RHEA:15889]
  Location: Cytoplasm
  Evidence for the pathway: by sequence model
Step 2 of 2: Phosphoribosylformylglycinamidine cyclo-ligase, gene purM (Syncc9902_1916), UniProt Q3AUU9, EC 6.3.3.1
  2-formamido-N(1)-(5-O-phospho-beta-D-ribosyl)acetamidine + ATP = 5-amino-1-(5-phospho-beta-D-ribosyl)imidazole + ADP + phosphate + H(+) [RHEA:23032]
  Location: Cytoplasm
  Evidence for the pathway: by sequence model
